(Gal)2 (GalNAc)1 (Glc)1 (GlcNAc)1 (LFuc)1 (Cer)1
KEGG glycan G05720

[Properties]
- Mass: 1039 (Cer)
- Composition: (Gal)2 (GalNAc)1 (Glc)1 (GlcNAc)1 (LFuc)1 (Cer)1

[Cross-references]
- CCSD
- GlyTouCan: G33711VF
- JCGGDB: JCGG-STR029817
